Curated chemical-gene interactions, Comparative Toxicogenomics Database
Organism: Drosophila melanogaster

The compound results in decreased activity of protein:
- Ace (PMID 18644713)

Compound: methylparaoxon (MeSH C008480)
